Organism: Homo sapiens
Source: CORUM
Cell line: in vitro
Purification: gst pull down
Reference: PMID 15591535

Subunits (2):
- NR3C1 (nuclear receptor subfamily 3 group C member 1): Glucocorticoid receptor
- NR4A3 (nuclear receptor subfamily 4 group A member 3): Nuclear receptor subfamily 4 group A member 3

Complex: NR3C1-NR4A3 complex
The glucocorticoid receptor (NR3C1; GR) antagonizes Nur response element (NurRE)-dependent transcription induced by the Nur factors NGFI-B (NR4A1), NURR1 (NR4A2) and NOR1 (NR4A3).
Synonyms: GR-NOR1 complex
Functions: nucleus; regulation of DNA-templated transcription; cellular response to glucocorticoid stimulus
Drugs: Using luciferase reporter gene experiments in AtT-20 cells, it was shown that dexamethasone inhibits the transcriptional activity of NR4A3 (NOR1) (PMID: 15591535).
